Arginine Signaling and Cancer Metabolism
Arginine Signaling and Cancer Metabolism. Chia-Lin Chen, et al. Cancers (Basel). 2021 Jul;13(14):3541. PMC8306961, F3

Arginine deprivation signaling pathways. In contrast to arginine stimulation, arginine deprivation suppresses mTOR pathway via activation of AMPK. Additionally, arginine deprivation induces p38-signaling pathway, which impairs mitochondria functions. Arginine deprivation also can induce ER stress via GCN2, resulting in aspartate exhaustion and decreased DNA synthesis. In general, arginine deprivation causes cancer cell death. EMT: epithelial-mesenchymal transition.

Possible Homo sapiens genes, matched automatically to the figure's text: GSK3B, MTOR, ELF4, MFN2, TEAD4, ATF4, ELF2, ASNS
